Ppapdc1a, phosphatidic acid phosphatase type 2 domain containing 1A (Rattus norvegicus)
============================================================

Lipid-related gene in the LIPID MAPS Proteome Database (LMP013306). Gene ID 309014. UniProt F1LZ94.

Synonyms: RGD1306289;
Alternate names: phosphatidate phosphatase PPAPDC1A;
Map Location: 1q37
Reactome pathways: Fcgamma receptor (FCGR) dependent phagocytosis; Immune System; Innate Immune System; Role of phospholipids in phagocytosis
GO function: phosphatidate phosphatase activity (IEA)
GO process: phospholipid dephosphorylation (IEA)
GO component: membrane (IEA)
Domains: Phosphatidate phosphatase PPAPDC1A/PPAPDC1B; Phosphatidic acid phosphatase type 2/haloperoxidase